Organism: Escherichia coli
Category: Protein Pathway / Transport/Degradation; Cellular Response

Description
The gspCDEFGHIJKLMO operon in E. coli contains a total of twelve genes, which encode for the proteins that make up the type II secretion system (T2SS) protein. The T2SS is responsible for moving proteins such as toxins and enzymes that cause symptoms associated with bacterial infection across the two cell membranes of the bacteria. This operon is regulated by DNA-binding protein H-NS, which binds to the DNA of the promoter, changing its conformation and preventing the RNA polymerase from binding to the promoter and transcribing the genes in the operon. The first gene, gspC, encodes for the putative T2SS protein C, which makes up part of the inner membrane complex of the secretion system, along with the proteins produced by gspF, gspL and gspM. After these, gspD encodes for the putative T2SS protein for export D, which forms a homo-pentadecamer pore in the outer membrane of the bacteria, which allows the exported substances to exit the cell. gspE encodes protein subunit E, which is the secretion ATPase. This protein binds to ATP and hydrolyzes it, and the energy produced by this is used to construct and deconstruct the pseudopillus, which is involved in the movement of substances across the periplasm and out of the cell. Another complex that is formed is the pseudopilus, which is made from pseudopilin proteins encoded by gspG, gspH, gspI, gspJ and gspK. These proteins are all activated by the leader peptidase integral membrane protein encoded by gspO, which is found in the inner membrane and allows for the formation of mature pseudopilin proteins.

Reactions
1. Putative type II secretion system protein D => Putative secretin D (gspD); in Cytosol
2. Putative type II secretion system protein E => putative protein secretion protein for export E (gspE); in Cytosol
3. Promoter => Putative type II secretion system protein C; in Cytosol
4. Putative type II secretion system protein C => Putative type II secretion system protein C (gspC); in Cytosol
5. Type 4 prepilin-like proteins leader peptide-processing enzyme => terminator; in Cytosol
6. Type 4 prepilin-like proteins leader peptide-processing enzyme => leader peptidase, integral membrane protein (gspO); in Cytosol
7. Putative type II secretion system protein K => putative protein secretion protein for export K (gspK); in Cytosol
8. Putative type II secretion system protein J => putative protein secretion protein for export J (gspJ); in Cytosol
9. Putative type II secretion system protein M => putative protein secretion protein for export M (gspM); in Cytosol
10. Putative type II secretion system protein L => putative protein secretion protein for export L (gspL); in Cytosol
11. Putative type II secretion system protein G => putative protein secretion protein for export G (gspG); in Cytosol
12. Putative type II secretion system protein F => putative protein secretion protein for export F (gspF); in Cytosol
13. Putative type II secretion system protein I => putative protein secretion protein for export I (gspI); in Cytosol
14. Putative type II secretion system protein H => putative protein secretion protein for export H (gspH); in Cytosol

Regulation
 H-NS DNA-binding transcriptional dual regulator inhibits (-) Promoter

Proteins
putative protein secretion protein for export G (gspG, P41442); putative protein secretion protein for export I (gspI, P45760); putative protein secretion protein for export H (gspH, P41443); leader peptidase, integral membrane protein (gspO, P25960); putative protein secretion protein for export K (gspK, P45762); putative protein secretion protein for export J (gspJ, P45761); DNA-binding protein H-NS (hns, P0ACF8); putative protein secretion protein for export M (gspM, P36678); putative protein secretion protein for export L (gspL, P45763); putative protein secretion protein for export D (gspD, P45758); Putative type II secretion system protein C (gspC, P45757); putative protein secretion protein for export F (gspF, P41441); putative protein secretion protein for export E (gspE, P45759)

References
PMID 8655552, PMID 28067918, PMID 9278503, PMID 16738553, PMID 7896718

Pathway: Operon: General Secretory Pathway (SMP0001008, PW000992)